Reaction: N-Acetyl-O-demethylpuromycin = N-Acetyl-O-demethylpuromycin-5'-phosphate
Not balanced or not checked.
Compounds:
- N-Acetyl-O-demethylpuromycin (MNXM63535; keggC:C07031), C23H29N7O6, charge 0, SMILES CC(=O)N[C@@H](CC1=CC=C(O)C=C1)C(=O)N[C@H]1[C@@H](O)[C@H](N2C=NC3=C2N=CN=C3N(C)C)O[C@@H]1CO
- N-Acetyl-O-demethylpuromycin-5'-phosphate (MNXM63536; keggC:C07030), C23H30N7O9P, charge 0, SMILES CC(=O)N[C@@H](CC1=CC=C(O)C=C1)C(=O)N[C@H]1[C@@H](O)[C@H](N2C=NC3=C2N=CN=C3N(C)C)O[C@@H]1COP(=O)(O)O

The same reaction in each source database:
- KEGG: N-Acetyl-O-demethylpuromycin-5'-phosphate <=> N-Acetyl-O-demethylpuromycin
- ModelSEED: N-Acetyl-O-demethylpuromycin-5'-phosphate = N-Acetyl-O-demethylpuromycin

Names: R05675

Source identifiers: KEGG R05675, ModelSEED rxn03945
MetaNetX MNXR109755
